# Myotubularin (gene MTM1, UniProt A6QLT4, BMDBP01237, locus Xq28)

Organism: Bos taurus
Type: enzyme
EC: 3.1.3.95
General function: Involved in protein tyrosine phosphatase activity
Specific function: Lipid phosphatase which dephosphorylates phosphatidylinositol 3-monophosphate (PI3P) and phosphatidylinositol 3,5-bisphosphate (PI(3,5)P2). Has also been shown to dephosphorylate phosphotyrosine- and phosphoserine-containing peptides. Negatively regulates EGFR degradation through regulation of EGFR trafficking from the late endosome to the lysosome. Plays a role in vacuolar formation and morphology. Regulates desmin intermediate filament assembly and architecture. Plays a role in mitochondrial morphology and positioning. Required for skeletal muscle maintenance but not for myogenesis. In skeletal muscles, stabilizes MTMR12 protein levels.

## Associated metabolites
L-Tyrosine